superpathway of L-methionine biosynthesis (transsulfuration)

Source: MetaCyc pathway diagram

Identifier: PWY-5347

Processes:
1. oxaloacetate + glu <=> 2-oxoglutarate + asp
   catalysed by: aspartate transaminase [mitochondrion]; AspC (needs or is activated by PLP) (inhibited by (S)-4-amino-4,5-dihydro-2-thiophenecarboxylate, maleate, 2-methylaspartate); SerC; aspartate aminotransferase (needs or is activated by PLP) (inhibited by glutarate, succinate, adipate, maleate); aspartate aminotransferase; aspartate transaminase [multifunctional]; aspartate aminotransferase (needs or is activated by PLP) (inhibited by sodium tetrahydridoborate); AspC; aspartate transaminase; aspartate aminotransferase 1
2. asp + ATP => L-aspartyl-4-phosphate + ADP
   catalysed by: ThrA (needs or is activated by L-homoserine) (inhibited by thr, lys); MetL; LysC; aspartate kinase (needs or is activated by Mg2+) (inhibited by thr); YclM (needs or is activated by thr) (inhibited by lys); aspartate kinase II (aspartate kinase II β subunit, aspartate kinase II α subunit) (needs or is activated by K+, ammonium) (inhibited by lys); LysC (inhibited by lys, S-(2-aminoethyl)-L-cysteine, leu); aspartokinase (aspartokinase β subunit, aspartokinase α subunit); AT3G02020
3. NADPH + L-aspartyl-4-phosphate + H+ <=> phosphate + L-aspartate-semialdehyde + NADP+
   catalysed by: aspartate semialdehyde dehydrogenase; Asd; Asd (inhibited by 5,5'-dithio-bis-2-nitrobenzoate, glutathione, N-ethylmaleimide, ammonium, Na+, K+, L-cystine, borate, p-hydroxymercuribenzoate, tris, iodoacetate, L-2-amino-4-oxo-5-chloropentanoate); Asd (inhibited by formaldehyde)
4. H+ + NAD(P)H + L-aspartate-semialdehyde => L-homoserine + NAD(P)+
   catalysed by: MetL; ThrA (needs or is activated by K+, ATP) (inhibited by L-2-amino-4-oxo-5-chloropentanoate, thr)
5. L-homoserine + succinyl-CoA => O-succinyl-L-homoserine + coenzyme A
   catalysed by: MetA (inhibited by α-methylmethionine, diethylpyrocarbonate, iodoacetamide, SAM, met)
6. cys + O-succinyl-L-homoserine => L-cystathionine + succinate + H+
   catalysed by: MetB; cystathionine γ-synthase
7. L-cystathionine => L-homocysteine + 2-aminoprop-2-enoate
   catalysed by: L-cystathione β-lyase / β L-selenocystathionase
8. 2-aminoprop-2-enoate => 2-iminopropanoate
9. H2O + 2-iminopropanoate => pyruvate + ammonium
   catalysed by: RidA
10. 5-methyltetrahydropteroyl tri-L-glutamate + L-homocysteine <=> met + tetrahydropteroyl tri-L-glutamate
   catalysed by: MetE; homocysteine methyltransferase; methionine synthase; MetE [extracellular region] (needs or is activated by Zn2+ [extracellular region]) (inhibited by EDTA [extracellular region], pteroyl-γ-glutamyl-γ-glutamylglutamate [extracellular region], tetrahydropteroyl-α-glutamylglutamate [extracellular region], 5-methyl-tetrahydropteroyl-α-glutamylglutamate [extracellular region]); MetE (inhibited by EDTA, phosphate)
11. L-homocysteine + a 5-methyltetrahydrofolate => met + a tetrahydrofolate
   catalysed by: MetE; methionine synthase; MetH; MetH (needs or is activated by methylcobalamin, Zn2+) (inhibited by tetrahydropteroyl mono-L-glutamate, met)
